Data on one enzyme class from the literature (BRENDA)

Natural substrates and products:
- 1,4-dihydroxy-2-naphthoyl-CoA + H2O -> CoA + 1,4-dihydroxy-2-naphthoate (the reaction is involved in phylloquinone (vitamin K1) biosynthesis); Synechocystis sp. [Widhalm 2009]

Substrates and products:
- poor substrates: benzoyl-CoA, phenyalacetyl-CoA, succinyl-CoA, palmitoyl-CoA; Arabidopsis thaliana [Widhalm 2012]
- very poor substrate: acetyl-CoA, no substrate: palmitoyl-CoA; Escherichia coli [Chen 2013]
- 1,4-dihydroxy-2-naphthoyl-CoA + H2O -> CoA + 1,4-dihydroxy-2-naphthoate; Escherichia coli, Arabidopsis thaliana [Chen 2013, Widhalm 2012]
- 1,4-dihydroxy-2-naphthoyl-CoA + H2O -> CoA + 1,4-dihydroxy-2-naphthoate (the enzyme is specific for 1,4-dihydroxy-2-naphthoyl-CoA and displays no activity against benzoyl-CoA, phenylacetyl-CoA, succinyl-CoA and palmitoyl-CoA); Synechocystis sp. [Widhalm 2009]
- 1-hydroxy-2-naphthoyl-CoA + H2O -> CoA + 1-hydroxy-2-naphthoate; Escherichia coli [Chen 2013]
- 3,4-dihydroxybenzoyl-CoA + H2O -> CoA + 3,4-dihydroxybenzoate; Escherichia coli [Chen 2013]
- 3,5-dihydroxybenzoyl-CoA + H2O -> CoA + 3,5-dihydroxybenzoate; Escherichia coli [Chen 2013]
- salicylyl-CoA + H2O -> CoA + salicylate; Escherichia coli [Chen 2013]

KM:
- 0.0025 mM for 1,4-dihydroxy-2-naphthoyl-CoA (pH 7.0, 25°C); Escherichia coli [Chen 2013]
- 0.008 mM for 1-hydroxy-2-naphthoyl-CoA (pH 7.0, 25°C); Escherichia coli [Chen 2013]
- 0.0265 mM for 3,5-dihydroxybenzoyl-CoA (pH 7.0, 25°C); Escherichia coli [Chen 2013]
- 0.0269 mM for 3,4-dihydroxybenzoyl-CoA (pH 7.0, 25°C); Escherichia coli [Chen 2013]
- 0.033 mM for 1,4-dihydroxy-2-naphthoyl-CoA (pH 7.0, 25°C); Escherichia coli [Chen 2013]
- 0.073 mM for salicylyl-CoA (pH 7.0, 25°C); Escherichia coli [Chen 2013]

kcat:
- 0.13 s-1 for 1,4-dihydroxy-2-naphthoyl-CoA (pH 7.0, 25°C); Escherichia coli [Chen 2013]
- 12.6 s-1 for 3,5-dihydroxybenzoyl-CoA (pH 7.0, 25°C); Escherichia coli [Chen 2013]
- 14.8 s-1 for 1-hydroxy-2-naphthoyl-CoA (pH 7.0, 25°C); Escherichia coli [Chen 2013]
- 23.2 s-1 for 3,4-dihydroxybenzoyl-CoA (pH 7.0, 25°C); Escherichia coli [Chen 2013]
- 6.2 s-1 for 1,4-dihydroxy-2-naphthoyl-CoA (pH 7.0, 25°C); Escherichia coli [Chen 2013]
- 93 s-1 for salicylyl-CoA (pH 7.0, 25°C); Escherichia coli [Chen 2013]

kcat/KM:
- 1300 mM-1 s-1 for salicylyl-CoA (pH 7.0, 25°C); Escherichia coli [Chen 2013]
- 1900 mM-1 s-1 for 1-hydroxy-2-naphthoyl-CoA (pH 7.0, 25°C); Escherichia coli [Chen 2013]
- 2500 mM-1 s-1 for 1,4-dihydroxy-2-naphthoyl-CoA (pH 7.0, 25°C); Escherichia coli [Chen 2013]
- 400 mM-1 s-1 for 1,4-dihydroxy-2-naphthoyl-CoA (pH 7.0, 25°C); Escherichia coli [Chen 2013]
- 480 mM-1 s-1 for 3,5-dihydroxybenzoyl-CoA (pH 7.0, 25°C); Escherichia coli [Chen 2013]
- 860 mM-1 s-1 for 3,4-dihydroxybenzoyl-CoA (pH 7.0, 25°C); Escherichia coli [Chen 2013]

Specific activity:
- 1.23 µmol/min/mg (pH 7.0, 30°C, incubation in the dark); Arabidopsis thaliana [Widhalm 2012]
- 1.97 µmol/min/mg (pH 7.0, 30°C, incubation in the dark); Arabidopsis thaliana [Widhalm 2012]

Function:
- malfunction (knockout mutant accumulates 1,4-dihydroxy-2-naphthoyl-CoA, contains 13fold less phylloquinone than the wild-type and displays typical photosensitivity to high light intensities associated with phylloquinone deficiency in cyanobacteria); Synechocystis sp. [Widhalm 2009]
- physiological function (cognate T-DNA knock-down lines display reduced 1,4-dihydroxy-2-naphthoyl-CoA thioesterase activity and phylloquinone content); Arabidopsis thaliana [Widhalm 2012]
- physiological function (deletion of the 1,4-dihydroxy-2-naphthoyl-coenzyme A hydrolase ydiI gene from the bacterial genome results in a significant decrease in menaquinone production, which is little affected in thioesterases ybgC and entH mutants); Escherichia coli [Chen 2013]
- physiological function (the reaction is involved in phylloquinone (vitamin K1) biosynthesis); Synechocystis sp. [Widhalm 2009]

Localisation:
- peroxisome; Arabidopsis thaliana [Widhalm 2012]

Variants:
- D16N (active site mutant, modeling of substrate bound to active site); Synechocystis sp. [Furt 2013]
- E57Q (active site mutant, modeling of substrate bound to active site); Arabidopsis thaliana [Furt 2013]

Subunits:
- x * 15478, calculated from sequence; Synechocystis sp. [Widhalm 2009]
- tetramer (4 * 15700, calculated); Synechocystis sp. [Furt 2013]
- tetramer (4 * 17000, calculated); Arabidopsis thaliana [Furt 2013]

Molecular weight:
- 15478 Da (x * 15478, calculated from sequence); Synechocystis sp. [Widhalm 2009]
- 15700 Da (4 * 15700, calculated); Synechocystis sp. [Furt 2013]
- 17000 Da (4 * 17000, calculated); Arabidopsis thaliana [Furt 2013]
- 62500 Da (sedimentation-equilibrium ultracentrifugation); Arabidopsis thaliana [Furt 2013]
- 77400 Da (sedimentation-equilibrium ultracentrifugation); Synechocystis sp. [Furt 2013]

pH optimum:
- 7 (assay at); Synechocystis sp. [Widhalm 2009]

Temperature optimum:
- 30 °C (assay at); Synechocystis sp. [Widhalm 2009]

Crystal structure:
- to 1.9 A resolution. The core structure is defined by a 5-6-stranded antiparallel beta-sheet that partially wraps around a prominent five-turn alpha-helix. Isoform DHNAT1 has a 27-amino-acid extension at its N-terminus. DHNAT1 is a facial tetramer that features a dimer-dimer interface near the hotdog alpha-helices, which point inward towards the center of the tetramer. The binding site for substrate 1,4-dihydroxy-2-naphthoyl-CoA spans the dimer interface; Arabidopsis thaliana [Furt 2013]
- to 1.9 A resolution. The core structure is defined by a 5-6-stranded antiparallel beta-sheet that partially wraps around a prominent five-turn alpha-helix. Isoform Slr0204 has a 25-amino-acid extension at its C-terminus, residues 113-138. Slr0204 is a facial tetramer that features a dimer-dimer interface near the hotdog alpha-helices, which point inward towards the center of the tetramer. The binding site for substrate 1,4-dihydroxy-2-naphthoyl-CoA spans the dimer interface; Synechocystis sp. [Furt 2013]

Cloning:
- expressed as a recombinant His-fusion protein; Synechocystis sp. [Widhalm 2009]
- expression in Escherichia coli; Synechocystis sp., Arabidopsis thaliana [Furt 2013, Widhalm 2012]

Enzyme: EC 3.1.2.28: 1,4-dihydroxy-2-naphthoyl-CoA hydrolase.
BRENDA pathways: vitamin K metabolism
KEGG pathways: Biosynthesis of secondary metabolites; Ubiquinone and other terpenoid-quinone biosynthesis
MetaCyc pathways: 2-carboxy-1,4-naphthoquinol biosynthesis; salicylate biosynthesis III
Protein:
- DHNAT1 (Q9SX65); Arabidopsis thaliana [Furt 2013]
- DHNAT2 (Q9FI76), DHNAT1 (Q9SX65); Arabidopsis thaliana [Widhalm 2012]
- entH (P0A8Y8), menI (P77781); Escherichia coli [Chen 2013]
- slr0204 (Q55777); Synechocystis sp. [Furt 2013]
- slr0204 (Q55777) (strain PCC 6803); Synechocystis sp. [Widhalm 2009]
Names used:
- At1g48320; Arabidopsis thaliana [Widhalm 2012]
- At5g48950; Arabidopsis thaliana [Widhalm 2012]
- AtDHNAT1; Arabidopsis thaliana [Furt 2013]
- DHNA-CoA thioesterase; Synechocystis sp., Arabidopsis thaliana [Widhalm 2009, Furt 2013]
- DHNAT1; Arabidopsis thaliana [Widhalm 2012]
- DHNAT2; Arabidopsis thaliana [Widhalm 2012]
- EntH; Escherichia coli [Chen 2013]
- slr0204; Synechocystis sp. [Widhalm 2009, Furt 2013]
- YdiI; Escherichia coli [Chen 2013]

References:
[Widhalm 2009] Widhalm, J.R.; van Oostende, C.; Furt, F.; Basset, G.J. A dedicated thioesterase of the Hotdog-fold family is required for the biosynthesis of the naphthoquinone ring of vitamin K1 (2009), Proc. Natl. Acad. Sci. USA, 106, 5599-5603.
[Furt 2013] Furt, F.; Allen, W.J.; Widhalm, J.R.; Madzelan, P.; Rizzo, R.C.; Basset, G.; Wilson, M.A. Functional convergence of structurally distinct thioesterases from cyanobacteria and plants involved in phylloquinone biosynthesis (2013), Acta Crystallogr. Sect. D, 69, 1876-1888.
[Chen 2013] Chen, M.; Ma, X.; Chen, X.; Jiang, M.; Song, H.; Guo, Z. Identification of a hotdog fold thioesterase involved in the biosynthesis of menaquinone in Escherichia coli (2013), J. Bacteriol., 195, 2768-2775.
[Widhalm 2012] Widhalm, J.R.; Ducluzeau, A.L.; Buller, N.E.; Elowsky, C.G.; Olsen, L.J.; Basset, G.J. Phylloquinone (vitamin K(1)) biosynthesis in plants: two peroxisomal thioesterases of Lactobacillales origin hydrolyze 1,4-dihydroxy-2-naphthoyl-CoA (2012), Plant J., 71, 205-215.